Glycine biosynthesis in Mycoplasma capricolum subsp. capricolum (strain California kid / ATCC 27343 / NCTC 10154)

Class: Amino-acid biosynthesis

Sub-pathway: glycine from L-serine
Step 1 of 1: Serine hydroxymethyltransferase, gene glyA (MCAP_0075), UniProt Q2ST43, EC 2.1.2.1
  (6R)-5,10-methylene-5,6,7,8-tetrahydrofolate + glycine + H2O = (6S)-5,6,7,8-tetrahydrofolate + L-serine [RHEA:15481]
  Cofactors: pyridoxal 5'-phosphate
  Location: Cytoplasm
  Evidence for the pathway: by sequence model
